Sepiapterin Reductase Deficiency (SMP0000491, PW000467)

Organism: Homo sapiens
Category: Metabolite Pathway / Disease

Summary
Sepiapterin reductase deficiency results from a metabolic disorder; namely, the underproduction of Sepiapterin. The cause of this underproduction is an autosomal recessive genetic mutation in the SPR gene. This gene is responsible for Sepiapterin production, and naturally, when the gene malfunctions the production of this metabolite is altered leading to a range of effects on the body. In this case, some symptoms of Sepiapterin Deficiency are: motor and speech delay, axial hypotonia, dystonia, weakenss microcephaly, dysarthria, autonomic dysfunction, oculogyric crises, drowsiness, among others.

Steps
1. Guanosine triphosphate + Water => Formic acid + Formamidopyrimidine nucleoside triphosphate; catalyst: GTP cyclohydrolase (GCH1, GCHFR); EC 3.5.4.16; in Cytosol
2. Formamidopyrimidine nucleoside triphosphate + Water => Formic acid + 2,5-Diaminopyrimidine nucleoside triphosphate; catalyst: GTP cyclohydrolase (GCH1, GCHFR); EC 3.5.4.16; in Cytosol
3. 2,5-Diaminopyrimidine nucleoside triphosphate => 2,5-Diamino-6-(5'-triphosphoryl-3',4'-trihydroxy-2'-oxopentyl)-amino-4-oxopyrimidine; catalyst: GTP cyclohydrolase (GCH1, GCHFR); EC 3.5.4.16; in Cytosol
4. 2,5-Diamino-6-(5'-triphosphoryl-3',4'-trihydroxy-2'-oxopentyl)-amino-4-oxopyrimidine => Dihydroneopterin triphosphate + Water; catalyst: GTP cyclohydrolase (GCH1, GCHFR); EC 3.5.4.16; in Cytosol
5. Transport: Dihydroneopterin triphosphate [Mitochondrial Matrix] => Dihydroneopterin triphosphate [Cytoplasm]
6. Dihydroneopterin triphosphate => Dyspropterin + PPPi; catalyst: 6-pyruvoyl tetrahydrobiopterin synthase (PTS); EC 4.2.3.12; in Cytosol
7. Transport: Dyspropterin [Cytoplasm] => Dyspropterin [Mitochondrial Matrix]
8. Dyspropterin + NADP => 6-Lactoyltetrahydropterin + NADPH; catalyst: Aldose reductase (AKR1B1); EC 1.1.1.21; in Cytosol
9. NAD + 6-Lactoyltetrahydropterin <=> 1-hydroxy-2-Oxopropyl tetrahydropterin + NADH; catalyst: Sepiapterin reductase (SPR); EC 1.1.1.153; in Cytosol
10. 6-Lactoyltetrahydropterin + NADP => Tetrahydrobiopterin + NADPH; catalyst: Sepiapterin reductase (SPR); EC 1.1.1.153; in Cytosol
11. NADP + Tetrahydrobiopterin + Water => 7,8-Dihydroneopterin + NADPH; catalyst: Dihydrofolate reductase (DHFR); EC 1.5.1.3; in Cytosol
12. 7,8-Dihydroneopterin => Neopterin; in Cytosol
13. 7,8-Dihydroneopterin + NADPH => NADP + Sepiapterin; catalyst: Carbonyl reductase [NADPH] 1 (CBR1); in Cytosol
14. 7,8-Dihydroneopterin + NADP => NADPH + Sepiapterin; catalyst: Sepiapterin reductase (SPR); EC 1.1.1.153; in Cytosol
15. NADP + Tetrahydrobiopterin => Dihydrobiopterin + NADPH; catalyst: Dihydropteridine reductase (QDPR); EC 1.5.1.34; in Cytosol
16. 6-Lactoyltetrahydropterin => Sepiapterin; in Cytosol
17. Dyspropterin + NADP => 6-Lactoyltetrahydropterin + NADPH; catalyst: Carbonyl reductase [NADPH] 1 (CBR1); in Cytosol
18. Dyspropterin + NADP => 1-hydroxy-2-Oxopropyl tetrahydropterin + NADPH; catalyst: Sepiapterin reductase (SPR); EC 1.1.1.153; in Cytosol
19. Dyspropterin + NADP => 6-Lactoyltetrahydropterin + NADPH; catalyst: Sepiapterin reductase (SPR); EC 1.1.1.153; in Cytosol

Linked pathways
Purine Metabolism (SMP0000050) via Guanosine triphosphate

Proteins
Dihydrofolate reductase (DHFR, P00374); GTP cyclohydrolase 1 feedback regulatory protein (GCHFR, P30047); Sepiapterin reductase (SPR, P35270); 6-pyruvoyl tetrahydrobiopterin synthase (PTS, Q03393); Carbonyl reductase [NADPH] 1 (CBR1, P16152); Dihydropteridine reductase (QDPR, P09417); Aldose reductase (AKR1B1, P15121); GTP cyclohydrolase 1 (GCH1, P30793)

Metabolites
1-hydroxy-2-Oxopropyl tetrahydropterin; 2,5-Diamino-6-(5'-triphosphoryl-3',4'-trihydroxy-2'-oxopentyl)-amino-4-oxopyrimidine; 2,5-Diaminopyrimidine nucleoside triphosphate; 6-Lactoyltetrahydropterin; 7,8-Dihydroneopterin; Dihydrobiopterin; Dihydroneopterin triphosphate; Dyspropterin; Formamidopyrimidine nucleoside triphosphate; Formic acid; Guanosine triphosphate; NAD; NADH; NADP; NADPH; Neopterin; PPPi; Sepiapterin; Tetrahydrobiopterin; Water

References
PMID 26131547, PMID 10727395, PMID 19234759, PMID 21550412, PMID 16338639, PMID 1520321, PMID 8068008, PMID 14702039, PMID 16572171, PMID 15489334